Organism: Rattus norvegicus
Assembly: Homodimer

Components:
1. Pfkfb3 (6-phosphofructo-2-kinase/fructose-2,6-bisphosphatase 3, UniProt O35552), 2 copies

EC: 2.7.1.105, 3.1.3.46
Rhea reactions: RHEA:15653, RHEA:17289
Evidence: biological system reconstruction evidence based on orthology evidence used in manual assertion (ECO:0005544)
References: PMID 15581487

Complex: 6-phosphofructo-2-kinase/fructose-2,6-biphosphatase 3 complex
Complex Portal accession: CPX-2043
Also called: PFK-2:FDPase-2; 6PF-2-K:Fru-2,6-P2ASE brain or placenta isozyme; 6PF-2-K:Fru-2,6-P2ASE inducible isozyme; PF2K-Pase3 complex

Catalyzes the synthesis and degradation of fructose 2,6-bisphosphate, therefore required for both glycolysis and gluconeogenesis. Regulated in the long term at the transcriptional level but the acute response may be controlled by phosphorylation.

Gene Ontology: 6-phosphofructo-2-kinase activity (GO:0003873); fructose-2,6-bisphosphate 2-phosphatase activity (GO:0004331); glycolysis (GO:0006096); 6-phosphofructo-2-kinase/fructose-2,6-biphosphatase 1 complex (GO:0043540); gluconeogenesis (GO:0006094); fructose 2,6-bisphosphate metabolic process (GO:0006003)